# Purine Metabolism (SMP0000050, PW000052)

Organism: Homo sapiens
Category: Metabolite Pathway / Metabolic

## Description
Purine is a water soluble, organic compound. Purines, including purines that have been substituted, are the most widely distributed kind of nitrogen-containing heterocycle in nature. The two most important purines are adenine and guanine. Other notable examples are hypoxanthine, xanthine, theobromine, caffeine, uric acid and isoguanine. This pathway depicts a number of processes including purine nucleotide biosynthesis, purine degradation and purine salvage. The main organ where purine nucleotides are created is the liver. This process starts as 5-phospho-α-ribosyl-1-pyrophosphate, or PRPP, and creates inosine 5’-monophosphate, or IMP. Following a series of reactions, PRPP uses compounds such as tetrahydrofolate derivatives, glycine and ATP, and IMP is produced as a result. Glutamine PRPP amidotransferase catalyzes PRPP into 5-phosphoribosylamine, or PRA. 5-phosphoribosylamine is converted to glycinamide ribotide (GAR) then to formyglycinamide ribotide (FGAR). This set of reactions is catalyzed by a trifunctional enzyme containing GAR synthetase, GAR transformylase and AIR synthetase. FGAR is converted to formylglycinamidine-ribonucleotide (FGAM) by formylglycinamide synthase. FGAM is then converted by aminoimidzaole ribotide synthase to 5-aminoimidazole ribotide (AIR) then carboxylated by aminoimidazole ribotide carboxylase to carboxyaminoimidazole ribotide (CAIR). CAIR is then converted tosuccinylaminoimidazole carboxamide ribotide (SAICAR) by succinylaminoimidazole carboxamide ribotide synthase followed by conversion to AICAR (via adenylsuccinate lyase) then to FAICAR (via aminoimidazole carboxamide ribotide transformylase). FAICAR is finally converted to inosine monophosphate (IMP) by IMP cyclohydrolase. Because of the complexity of this synthetic process, the purine ring is actually composed of atoms derived from many different molecules. The N1 atom arises from the amine group of Asp, the C2 and C8 atoms originate from formate, the N3 and N9 atoms come from the amide group of Gln, the C4, C5 and N7 atoms come from Gly and the C6 atom comes from CO2. IMP creates a fork in the road for the creation of purine, as it can either become GMP or AMP. AMP is generated from IMP via adenylsuccinate synthetase (which adds aspartate) and adenylsuccinate lyase. GMP is generated via the action of IMP dehydrogenase and GMP synthase. Purine nucleotides being catabolized creates uric acid. Beginning from AMP, the enzymes AMP deaminase and nucleotidase work in concert to generate inosine. Alternately, AMP may be dephosphorylate by nucleotidase and then adenosine deaminase (ADA) converts the free adenosine to inosine. The enzyme purine nucleotide phosphorylase (PNP) converts inosine to hypoxanthine, while xanthine oxidase converts hypoxanthine to xanthine and finally to uric acid. GMP and XMP can also be converted to uric acid via the action of nucleotidase, PNP, guanine deaminase and xanthine oxidase. Nucleotide creation stemming from the purine bases and purine nucleosides happens in steps that are called the “salvage pathways”. The free purine bases phosphoribosylated and reconverted to their respective nucleotides.

## Reactions and transport
1. Adenosine monophosphate + Adenosine triphosphate => 2 Adenosine diphosphate; catalysed by Adenylate kinase isoenzyme 1 (AK1); in Cytoplasm
2. Adenosine triphosphate + Guanosine diphosphate <=> Adenosine diphosphate + Guanosine triphosphate; catalysed by Nucleoside diphosphate kinase 6 (NME6); EC 2.7.4.6; in Cytoplasm
3. Guanosine triphosphate + Water => Guanosine diphosphate + Phosphate; catalysed by Ectonucleoside triphosphate diphosphohydrolase 8 (ENTPD8); EC 3.6.1.5; in Cell Membrane
4. Water + Diguanosine tetraphosphate => Guanosine monophosphate + Guanosine triphosphate; catalysed by Bis(5'-nucleosyl)-tetraphosphatase [asymmetrical] (NUDT2); EC 3.6.1.17; in Cytoplasm
5. Guanosine monophosphate + Adenosine triphosphate <=> Adenosine diphosphate + Guanosine diphosphate; catalysed by Guanylate kinase (GUK1); EC 2.7.4.8; in Cytoplasm
6. Guanosine monophosphate + Pyrophosphate <=> Phosphoribosyl pyrophosphate + Guanine; catalysed by Hypoxanthine-guanine phosphoribosyltransferase (HPRT1), Adenine phosphoribosyltransferase (APRT); EC 2.4.2.7; in Cytoplasm
7. Water + Guanine => Ammonia + Xanthine; catalysed by Guanine deaminase (GDA); EC 3.5.4.3; in Cytoplasm
8. Xanthine + Water + NAD => NADH + Uric acid; catalysed by Xanthine dehydrogenase/oxidase (XDH); in Peroxisome
9. Guanosine monophosphate + Water => Guanosine + Phosphoric acid; catalysed by Cytosolic purine 5'-nucleotidase (NT5C2); EC 3.1.3.5; in Cytoplasm
10. Guanosine + Phosphate <=> Ribose 1-phosphate + Guanine; catalysed by Purine nucleoside phosphorylase (PNP); EC 2.4.2.1; in Cytoplasm
11. Adenosine triphosphate + Water => Adenosine diphosphate + Phosphoric acid; catalysed by ATPase family AAA domain-containing protein 1 (ATAD1); EC 3.6.1.3; in Peroxisome
12. Water + Guanosine diphosphate => Phosphate + Guanosine monophosphate; catalysed by Ectonucleoside triphosphate diphosphohydrolase 5 (ENTPD5); in Endoplasmic Reticulum Membrane
13. Adenosine triphosphate => cAMP + Pyrophosphate; catalysed by Adenylate cyclase type 2 (ADCY2); EC 4.6.1.1; in Cytoplasm
14. Water + cAMP => Adenosine monophosphate; catalysed by cAMP-specific 3',5'-cyclic phosphodiesterase 4D (PDE4D); EC 3.1.4.53; in Cytoplasm
15. Adenosine monophosphate + Water <=> Inosinic acid + Ammonia; catalysed by AMP deaminase 1 (AMPD1); EC 3.5.4.6; in Cytoplasm
16. L-Aspartic acid + Inosinic acid + Guanosine triphosphate <=> Adenylsuccinic acid + Phosphate + Guanosine diphosphate; catalysed by Adenylosuccinate synthetase isozyme 2 (ADSS2); EC 6.3.4.4; in Cytoplasm
17. Adenylsuccinic acid <=> Fumaric acid + Adenosine monophosphate; catalysed by Adenylosuccinate lyase (ADSL); EC 4.3.2.2; in Cytoplasm
18. Inosinic acid + Water + NAD => NADH + Xanthylic acid; catalysed by Inosine-5'-monophosphate dehydrogenase 1 (IMPDH1); EC 1.1.1.205; in Cytoplasm
19. Xanthylic acid + Pyrophosphate <=> Phosphoribosyl pyrophosphate + Xanthine; catalysed by Hypoxanthine-guanine phosphoribosyltransferase (HPRT1); EC 2.4.2.8; in Cytoplasm
20. Adenosine triphosphate + Ammonia + Xanthylic acid => Adenosine monophosphate + Guanosine monophosphate + Pyrophosphate; catalysed by GMP synthase [glutamine-hydrolyzing] (GMPS); EC 6.3.5.2; in Cytoplasm
21. Water + Xanthylic acid => Xanthosine + Phosphate; catalysed by Cytosolic purine 5'-nucleotidase (NT5C2); EC 3.1.3.5; in Cytoplasm
22. Xanthosine + Phosphate <=> Ribose 1-phosphate + Xanthine; catalysed by Purine nucleoside phosphorylase (PNP); EC 2.4.2.1; in Cytoplasm
23. Inosinic acid + Pyrophosphate <=> Hypoxanthine + Phosphoribosyl pyrophosphate; catalysed by Hypoxanthine-guanine phosphoribosyltransferase (HPRT1); EC 2.4.2.8; in Cytoplasm
24. Hypoxanthine + Oxygen + Water => Xanthine + Hydrogen peroxide; catalysed by Xanthine dehydrogenase/oxidase (XDH); in Peroxisome
25. Inosinic acid + Ammonia + NADP <=> Guanosine monophosphate + NADPH; catalysed by GMP reductase 1 (GMPR); EC 1.7.1.7; in Cytoplasm
26. Inosinic acid + Water => Inosine + Phosphate; catalysed by Cytosolic purine 5'-nucleotidase (NT5C2); EC 3.1.3.5; in Cytoplasm
27. Inosine + Phosphate <=> Ribose 1-phosphate + Hypoxanthine; catalysed by Purine nucleoside phosphorylase (PNP); EC 2.4.2.1; in Cytoplasm
28. Inosinic acid + Water <=> Phosphoribosyl formamidocarboxamide; catalysed by Bifunctional purine biosynthesis protein PURH (ATIC); in Cytoplasm
29. Water + Guanosine triphosphate => Guanosine monophosphate + Pyrophosphate; catalysed by Inosine triphosphate pyrophosphatase (ITPA); EC 3.6.1.19; in Cytoplasm
30. Adenosine diphosphate ribose + Water => Adenosine monophosphate + D-Ribose 5-phosphate; catalysed by ADP-sugar pyrophosphatase (NUDT5); in Cytoplasm
31. Adenosine triphosphate + D-Ribose 5-phosphate <=> Adenosine monophosphate + Phosphoribosyl pyrophosphate; catalysed by Ribose-phosphate pyrophosphokinase 3 (PRPS1L1); EC 2.7.6.1; in Cytoplasm
32. Guanosine triphosphate => Guanosine 2',3'-cyclic phosphate + Pyrophosphate; catalysed by Guanylate cyclase (GUCY1B1, GUCY1A2); EC 4.6.1.2; in Cytoplasm
33. Water + Guanosine 2',3'-cyclic phosphate => Guanosine monophosphate; catalysed by cAMP and cAMP-inhibited cGMP 3',5'-cyclic phosphodiesterase 10A (PDE10A); in Cytoplasm
34. Deoxyadenosine monophosphate + Adenosine triphosphate <=> Adenosine diphosphate + dADP; catalysed by Adenylate kinase isoenzyme 1 (AK1); in Cytoplasm
35. dADP + Phosphate => Deoxyadenosine triphosphate + Water; catalysed by Ectonucleoside triphosphate diphosphohydrolase 5 (ENTPD5); in Endoplasmic Reticulum
36. Adenosine triphosphate + dADP <=> Deoxyadenosine triphosphate + Adenosine diphosphate; catalysed by Nucleoside diphosphate kinase 6 (NME6); EC 2.7.4.6; in Cytoplasm
37. dADP + Thioredoxin (TXN) + Water <=> Adenosine diphosphate + Thioredoxin (TXN); catalysed by Ribonucleoside-diphosphate reductase 1 (RRM1, RRM2); EC 1.17.4.1; in Cytosol
38. Adenosine monophosphate + Pyrophosphate <=> Phosphoribosyl pyrophosphate + Adenine; catalysed by Adenine phosphoribosyltransferase (APRT); EC 2.4.2.7; in Cytoplasm
39. Water + Adenosine => Inosine + Ammonia; catalysed by Adenosine deaminase (ADA); EC 3.5.4.4; in Cytoplasm
40. Deoxyadenosine monophosphate + Water <=> Deoxyadenosine + Phosphoric acid; catalysed by Cytosolic purine 5'-nucleotidase (NT5C2); EC 3.1.3.5; in Cytoplasm
41. Deoxyadenosine + Phosphate <=> Deoxyribose 1-phosphate + Adenine; catalysed by Purine nucleoside phosphorylase (PNP); EC 2.4.2.1; in Cytoplasm
42. Deoxyadenosine + Water <=> Deoxyinosine + Ammonia; catalysed by Adenosine deaminase (ADA); EC 3.5.4.4; in Cytoplasm
43. Deoxyinosine + Phosphate <=> Deoxyribose 1-phosphate + Hypoxanthine; catalysed by Purine nucleoside phosphorylase (PNP); EC 2.4.2.1; in Cytoplasm
44. L-Aspartic acid + 5-amino-1-(5-phospho-D-ribosyl)imidazole-4-carboxylate + Adenosine triphosphate <=> SAICAR + Adenosine diphosphate + Phosphoric acid; catalysed by Multifunctional protein ADE2 (PAICS); in Cytoplasm
45. SAICAR <=> Fumaric acid + AICAR; catalysed by Adenylosuccinate lyase (ADSL); EC 4.3.2.2; in Cytoplasm
46. AICAR + 10-Formyltetrahydrofolate <=> Tetrahydrofolic acid + Phosphoribosyl formamidocarboxamide; catalysed by Bifunctional purine biosynthesis protein PURH (ATIC); in Cytoplasm
47. AICAR + Pyrophosphate <=> 5-Aminoimidazole-4-carboxamide + Phosphoribosyl pyrophosphate; catalysed by Adenine phosphoribosyltransferase (APRT); EC 2.4.2.7; in Cytoplasm
48. 5-amino-1-(5-phospho-D-ribosyl)imidazole-4-carboxylate <=> 5-Aminoimidazole ribonucleotide + Carbon dioxide; catalysed by Multifunctional protein ADE2 (PAICS); in Cytoplasm
49. Glycine + 5-Phosphoribosylamine + Adenosine triphosphate => Adenosine diphosphate + Phosphate + Glycineamideribotide; catalysed by Trifunctional purine biosynthetic protein adenosine-3 (GART); in Cytoplasm
50. 10-Formyltetrahydrofolate + Glycineamideribotide => 5'-Phosphoribosyl-N-formylglycinamide + Tetrahydrofolic acid; catalysed by Trifunctional purine biosynthetic protein adenosine-3 (GART); in Cytoplasm
51. Water + Adenosine diphosphate <=> Adenosine monophosphate + Phosphoric acid; catalysed by Ectonucleoside triphosphate diphosphohydrolase 5 (ENTPD5); in Endoplasmic Reticulum Membrane
52. Adenosine + Phosphate <=> Ribose 1-phosphate + Adenine; catalysed by Purine nucleoside phosphorylase (PNP); EC 2.4.2.1; in Cytoplasm
53. Water + Adenosine triphosphate + 5'-Phosphoribosyl-N-formylglycinamide + L-Glutamine => L-Glutamic acid + Adenosine diphosphate + Phosphoric acid + Phosphoribosylformylglycineamidine; catalysed by Phosphoribosylformylglycinamidine synthase (PFAS); EC 6.3.5.3; in Cytoplasm
54. 5-Phosphoribosylamine + L-Glutamic acid + Pyrophosphate <=> Water + Phosphoribosyl pyrophosphate + L-Glutamine; catalysed by Amidophosphoribosyltransferase (PPAT); EC 2.4.2.14; in Cytoplasm
55. Adenosine triphosphate + Phosphoribosylformylglycineamidine => Phosphate + Adenosine diphosphate + 5-Aminoimidazole ribonucleotide; catalysed by Trifunctional purine biosynthetic protein adenosine-3 (GART); in Cytosol
56. dGDP + Thioredoxin (TXN) + Water <=> Guanosine diphosphate + Thioredoxin (TXN); catalysed by Ribonucleoside-diphosphate reductase 1 (RRM1, RRM2); EC 1.17.4.1; in Cytosol
57. 2'-Deoxyguanosine 5'-monophosphate + Adenosine triphosphate <=> Adenosine diphosphate + dGDP; catalysed by Guanylate kinase (GUK1); EC 2.7.4.8; in Cytoplasm
58. Adenosine triphosphate + dGDP => dGTP + Adenosine diphosphate; catalysed by Nucleoside diphosphate kinase 6 (NME6); EC 2.7.4.6; in Cytoplasm
59. Deoxyguanosine + Phosphate <=> Deoxyribose 1-phosphate + Guanine; catalysed by Purine nucleoside phosphorylase (PNP); EC 2.4.2.1; in Cytoplasm
60. Water + Inosine triphosphate => IDP + Phosphate; catalysed by Ectonucleoside triphosphate diphosphohydrolase 8 (ENTPD8); EC 3.6.1.5; in Cytoplasm
61. IDP + Adenosine triphosphate <=> Inosine triphosphate + Adenosine diphosphate; catalysed by Nucleoside diphosphate kinase 6 (NME6); EC 2.7.4.6; in Cytoplasm
62. Water + Inosine triphosphate => Inosinic acid + Pyrophosphate; catalysed by Inosine triphosphate pyrophosphatase (ITPA); EC 3.6.1.19; in Cytoplasm
63. IDP + Water => Inosinic acid + Phosphate; catalysed by Ectonucleoside triphosphate diphosphohydrolase 8 (ENTPD8); EC 3.6.1.5; in Cytoplasm
64. 2'-Deoxyguanosine 5'-monophosphate + Water <=> Deoxyguanosine + Phosphate; catalysed by Cytosolic purine 5'-nucleotidase (NT5C2); EC 3.1.3.5; in Cytoplasm
65. Adenosine triphosphate + Deoxyguanosine <=> Adenosine diphosphate + 2'-Deoxyguanosine 5'-monophosphate; catalysed by Deoxyguanosine kinase (DGUOK); EC 2.7.1.113; in Mitochondrion

## Linked pathways
Pentose Phosphate Pathway (SMP0000031) via Phosphoribosyl pyrophosphate

## Proteins
ATPase family AAA domain-containing protein 1 (ATAD1, Q8NBU5); Xanthine dehydrogenase/oxidase (XDH, P47989); Bis(5'-nucleosyl)-tetraphosphatase [asymmetrical] (NUDT2, P50583); Ribonucleoside-diphosphate reductase large subunit (RRM1, P23921); Ribonucleoside-diphosphate reductase subunit M2 (RRM2, P31350); Nucleoside diphosphate kinase 6 (NME6, O75414); ADP-sugar pyrophosphatase (NUDT5, Q9UKK9); Phosphoribosylformylglycinamidine synthase (PFAS, O15067); Adenylosuccinate lyase (ADSL, P30566); Amidophosphoribosyltransferase (PPAT, Q06203); Trifunctional purine biosynthetic protein adenosine-3 (GART, P22102); GMP synthase [glutamine-hydrolyzing] (GMPS, P49915); cAMP and cAMP-inhibited cGMP 3',5'-cyclic phosphodiesterase 10A (PDE10A, Q9Y233); Ribose-phosphate pyrophosphokinase 3 (PRPS1L1, P21108); Adenylate kinase isoenzyme 1 (AK1, P00568); Adenylosuccinate synthetase isozyme 2 (ADSS2, P30520); Inosine-5'-monophosphate dehydrogenase 1 (IMPDH1, P20839); Bifunctional purine biosynthesis protein PURH (ATIC, P31939); Ectonucleoside triphosphate diphosphohydrolase 5 (ENTPD5, O75356); Thioredoxin (TXN, P10599); Multifunctional protein ADE2 (PAICS, P22234); cAMP-specific 3',5'-cyclic phosphodiesterase 4D (PDE4D, Q08499); Guanylate cyclase soluble subunit alpha-2 (GUCY1A2, P33402); Guanylate cyclase soluble subunit beta-1 (GUCY1B1, Q02153); Purine nucleoside phosphorylase (PNP, P00491); Cytosolic purine 5'-nucleotidase (NT5C2, P49902); Adenine phosphoribosyltransferase (APRT, P07741); Inosine triphosphate pyrophosphatase (ITPA, Q9BY32); Hypoxanthine-guanine phosphoribosyltransferase (HPRT1, P00492); Adenosine deaminase (ADA, P00813); Adenylate cyclase type 2 (ADCY2, Q08462); AMP deaminase 1 (AMPD1, P23109); Guanylate kinase (GUK1, Q16774); GMP reductase 1 (GMPR, P36959); Guanine deaminase (GDA, Q9Y2T3); Deoxyguanosine kinase, mitochondrial (DGUOK, Q16854); Ectonucleoside triphosphate diphosphohydrolase 8 (ENTPD8, Q5MY95)

## Metabolites
10-Formyltetrahydrofolate; 2'-Deoxyguanosine 5'-monophosphate; 5'-Phosphoribosyl-N-formylglycinamide; 5-Aminoimidazole ribonucleotide; 5-Aminoimidazole-4-carboxamide; 5-Phosphoribosylamine; 5-amino-1-(5-phospho-D-ribosyl)imidazole-4-carboxylate; AICAR; Adenine; Adenosine; Adenosine diphosphate; Adenosine diphosphate ribose; Adenosine monophosphate; Adenosine triphosphate; Adenylsuccinic acid; Ammonia; Carbon dioxide; D-Ribose 5-phosphate; Deoxyadenosine; Deoxyadenosine monophosphate; Deoxyadenosine triphosphate; Deoxyguanosine; Deoxyinosine; Deoxyribose 1-phosphate; Diguanosine tetraphosphate; Fumaric acid; Glycine; Glycineamideribotide; Guanine; Guanosine; Guanosine 2',3'-cyclic phosphate; Guanosine diphosphate; Guanosine monophosphate; Guanosine triphosphate; Hydrogen peroxide; Hypoxanthine; IDP; Inosine; Inosine triphosphate; Inosinic acid; L-Aspartic acid; L-Glutamic acid; L-Glutamine; NAD; NADH; NADP; NADPH; Oxygen; Phosphate; Phosphoribosyl formamidocarboxamide; Phosphoribosyl pyrophosphate; Phosphoribosylformylglycineamidine; Phosphoric acid; Pyrophosphate; Ribose 1-phosphate; SAICAR; Tetrahydrofolic acid; Uric acid; Water; Xanthine; Xanthosine; Xanthylic acid; cAMP; dADP; dGDP; dGTP

## References
PMID 30441833, PMID 22531138, PMID 7487923, PMID 15164053